References for The Na+K+-ATPase Beta-Subunit Interacting NKAIN (NKAIN) Family (TC 8.A.118)

Gorokhova, S., S. Bibert, K. Geering, and N. Heintz. (2007). A novel family of transmembrane proteins interacting with beta subunits of the Na,K-ATPase. Hum Mol Genet 16: 2394-2410.
Zuo, L., K. Wang, X.Y. Zhang, J.H. Krystal, C.S. Li, F. Zhang, H. Zhang, and X. Luo. (2013). NKAIN1-SERINC2 is a functional, replicable and genome-wide significant risk gene region specific for alcohol dependence in subjects of European descent. Drug Alcohol Depend 129: 254-264.